Pathway figure: HEK293T cells has several metabolic pathways affected by vitamin D
Paper: Metabolomic Analysis Reveals Vitamin D-induced Decrease in Polyol Pathway and Subtle Modulation of Glycolysis in HEK293T Cells. G. C. Santos, et al. Sci Rep. 2017;7:9510. PMC5573350, F7

Caption: HEK293T cells has several metabolic pathways affected by vitamin D. Blue and red colors represent increased and decreased metabolites, respectively, by vitamin D treatment. (↑) Genes or enzymes up-regulated by vitamin D; (↓) genes or enzymes down-regulated by vitamin D. (*) Metabolites with VIP-score on PLS-DA component 1 higher than 1.
